MNXR94765: 2-Acyl-sn-glycero-3-phosphoglycerol (n-C14:0) transporter via facilitated diffusion (periplasm)

Reaction: 2-tetradecanoyl-sn-glycero-3-phospho-(1'-sn-glycerol) (MNXM34739) [side 1] = 2-tetradecanoyl-sn-glycero-3-phospho-(1'-sn-glycerol) (MNXM34739) [side 2]
Mass and charge balanced. Transport between compartments.
Compounds:
- 2-tetradecanoyl-sn-glycero-3-phospho-(1'-sn-glycerol) (MNXM34739; slm:000046424), C20H40O9P, charge -1, SMILES CCCCCCCCCCCCCC(=O)O[C@H](CO)COP(=O)([O-])OC[C@@H](O)CO

The same reaction in each source database:
- BiGG 2AGPG140tipp (2-Acyl-sn-glycero-3-phosphoglycerol (n-C14:0) transporter via facilitated diffusion (periplasm)): 2-Acyl-sn-glycero-3-phosphoglycerol (n-C14:0) [cytosol] = 2-Acyl-sn-glycero-3-phosphoglycerol (n-C14:0) [periplasm]
